Target: INPP5D
Organism: Homo sapiens
Identifier: Q92835
Protein name: Phosphatidylinositol 3,4,5-trisphosphate 5-phosphatase 1

Regulation collected from pathway and interaction resources:
1. SHC1 (SHC-transforming protein 1) activates INPP5D [Adhesome, BioGRID, Cui2007, DOMINO, ELM, HPRD, LMPID, Li2012, NetPath, SIGNOR, SPIKE, SignaLink3, Wang; PMID 10068665, 10194451, 10704825, 10822173, 10900203, 12024011, 15470047, 20697350, 8643691, 8723348, 9110989, 9973396, 9083021, 9099679, 8874179, 10570274, 10748054, 10856136, 10891441, 10207047, 23331499]
2. GRB2 (Growth factor receptor-bound protein 2) activates INPP5D [Adhesome, BioGRID, HPRD, NetPath, SIGNOR, SPIKE, Wang; PMID 10068665, 10660611, 10900203, 22267732, 8723348, 9108392, 8672490, 10748054, 10891441, 17043143, 32323266, 15456754]
3. FCGR2B (Low affinity immunoglobulin gamma Fc region receptor II-b) acts on INPP5D [HINT, HPRD, IntAct, KEGG, Li2012, SPIKE, Wang; PMID 10382761, 24642916, 9148918, 15456754]
4. EPOR (Erythropoietin receptor) acts on INPP5D [HINT, HPRD, Li2012, Lit-BM-17, SPIKE, Wang; PMID 10660611, 15644415, 17145710]
5. LYN (Tyrosine-protein kinase Lyn) activates INPP5D [Adhesome, HPRD, InnateDB, PhosphoPoint, REACH, SIGNOR, Sparser, Wang; PMID 12882960, 31308061, 27206658]
6. HCK (Tyrosine-protein kinase HCK) acts on INPP5D [HPRD, PhosphoPoint, SPIKE; PMID 12029088, 17145710]
7. ARRB2 (Beta-arrestin-2) activates INPP5D [SIGNOR; PMID 24817116]
8. CSF1R (Macrophage colony-stimulating factor 1 receptor) acts on INPP5D [HPRD, PhosphoPoint; PMID 15735664]
9. FGR (Tyrosine-protein kinase Fgr) acts on INPP5D [HPRD, PhosphoPoint; PMID 10229804]
10. FLT3 (Receptor-type tyrosine-protein kinase FLT3) acts on INPP5D [HPRD, InnateDB, PhosphoPoint; PMID 9918857]
11. JAK1 (Tyrosine-protein kinase JAK1) acts on INPP5D [HPRD, NetPath, PhosphoPoint, SPIKE, Wang; PMID 10875931]
12. JAK3 (Tyrosine-protein kinase JAK3) acts on INPP5D [HPRD, NetPath, PhosphoPoint, SPIKE, Wang; PMID 10875931]
13. KIT (Mast/stem cell growth factor receptor Kit) acts on INPP5D [CancerCellMap, Cui2007, HPRD, NetPath, PhosphoPoint, SPIKE, Wang; PMID 11071635]
14. MET (Hepatocyte growth factor receptor) acts on INPP5D [HPRD, Li2012, PhosphoPoint, Wang; PMID 15735664]
15. SLAMF1 (Signaling lymphocytic activation molecule) acts on INPP5D [BioGRID, Li2012, Wang; PMID 10229804]
16. Signalling regulators without a cited paper, each activates INPP5D: BCR, INS, INSR, IRS1 [Wang]; CD79A, CD79B [Li2012, Wang]
17. FOXP3 (Forkhead box protein P3) regulates transcription of INPP5D [HTRIdb; PMID 20554955]
18. IKZF1 (DNA-binding protein Ikaros) induces transcription of INPP5D [ExTRI, NTNU.Curated; PMID 20602434]
19. hsa-miR-155-5p targets the mRNA of INPP5D [miR2Disease, miRTarBase, miRecords, ncRDeathDB; PMID 19359473, 19641183, 19890474, 20041145, 24522920, 25971362, 25175984]
20. Binding partners, no direction known: CD22 [HPRD, NetPath, SPIKE, Wang; PMID 10748054, 10373493]; CD244 [HINT, IntAct; PMID 24642916, 26221972]; CRKL [Adhesome, HPRD, Wang; PMID 11031258, 11443118]; DOK1 [CancerCellMap, Cui2007, HPRD, NetPath, SPIKE, Wang; PMID 11071635, 10822173]; DOK2 [HPRD, NetPath; PMID 10822173, 17043143]; DOK3 [HPRD, NetPath, SPIKE, Wang; PMID 10733577, 14993273, 17290227, 9697839]; GAB1 [Adhesome, HPRD; PMID 11402314]; GRAP [SPIKE, Wang; PMID 15456754]; IL4R [HPRD, NetPath, SPIKE, Wang; PMID 11714803]; INPP5D [HPRD, NetPath; PMID 9422771, 10066815, 10570274, 10748054, 10891441, 11071635, 14993273, 9110989]; PECAM1 [HPRD, Lit-BM-17; PMID 10350061]; PIK3R1 [InnateDB, NetPath, Wang; PMID 9918857, 10066815]; PIK3R2 [NetPath, Wang; PMID 10066815]; PLCG1 [Adhesome, HPRD; PMID 15953601]; PTPN11 [Adhesome, BioGRID, HPRD, NetPath, SPIKE, Wang; PMID 9110989]; SH3KBP1 [Adhesome, ELM, HINT, Lit-BM-17, Wang; PMID 15090612, 22815893]; SRC [Adhesome, Wang; PMID 10794720]; XIAP [InnateDB, Lit-BM-17; PMID 22815893]

Intercellular roles and location: intracellular, plasma membrane, receptor
SIGNOR pathways: Acute Myeloid Leukemia; B-cell activation
NetPath pathways: B cell receptor (BCR); Interleukin-3 (IL-3); Interleukin-4 (IL-4); Interleukin-6 (IL-6); Kit Receptor; T Cell Receptor (TCR)
SignaLink pathways: Receptor tyrosine kinase